Candidate Homo sapiens genes, from OCR of the figure and alias matching: EGFR, TLR2, DCN, MYC, VEGFA, CBL, LUM, CA1

Caption: Proteoglycans in cancer-predicted pathway. This figure highlights two of the four proteoglycans in cancer pathways, chondroitin sulfate/dermatan sulfate (CSPG/DSPG) and keratan sulfate (KSPG). These networks show that there are multiple genes (orange and yellow boxes) related to cytokine signaling and viral entry that are being targeted for inhibition that would cause host dysregulation and impair the ability to properly respond or maintain homeostasis during infection. Additionally, genes shown in previous HP-PRRSV transcriptome studies to be downregulated are shown to be targets of the upregulated miRNAs. DCN and LUM are DAMPs, which lead to downregulation of inflammatory DAMP signals and downstream TGF-Beta signaling, which is involved in anti-viral immunity. shows upregulated miRNAs only from all time points. Figure created using Mirpath V3 software and adapted for inclusion. Figure based on KEGG pathways. Figure legend refers to if gene in pathway has 1 (yellow) or >1 (orange) miRNAs targeting it.
Paper: Differentially Expressed MiRNAs and tRNA Genes Affect Host Homeostasis During Highly Pathogenic Porcine Reproductive and Respiratory Syndrome Virus Infections in Young Pigs. Damarius S. Fleming, et al. Front Genet. 2019;10:691. PMC6687759, Figure 3
Pathway figure: Proteoglycans in cancer-predicted pathway
